A compound

## Properties
  Formula: C20H30O2
  Exact mass: 302.2246
  Mol weight: 302.45

## Reactions
  Neoabietal <=> this compound (R06359)

## Pathways
  Diterpenoid biosynthesis (map00904)
  Biosynthesis of secondary metabolites (map01110)

## Classification
  Lipids > PR  Prenol lipids > PR01 Isoprenoids > PR0104 C20 isoprenoids (diterpenes) > PR010405 Abietane diterpenoids
  Phytochemical compounds > Terpenoids > Diterpenoids (C20) > Abietanes

The compound described above: Neoabietic acid
KEGG compound C11889

## Cross-references
  CAS: 471-77-2
  PubChem: 14051
  ChEBI: 29653
  LIPIDMAPS: LMPR0104050004
  J-GLOBAL: J67.044H
